MNXR137866: monodehydroascorbate:acceptor oxidoreductase

Reaction: AH2 + 2 L-dehydroascorbic acid = 2 Ascorbate radical + A
Not balanced or not checked.
Compounds:
- AH2 (MNXM1102421; seedM:cpd11610)
- L-dehydroascorbic acid (MNXM1108062; chebi:27956), C6H6O6, charge 0, SMILES O=C1O[C@H]([C@@H](O)CO)C(=O)C1=O
- Ascorbate radical (MNXM1106980; seedM:cpd00766)
- A (MNXM35; chebi:13193), H4*, charge 0, SMILES [H][*]([H])([H])[H]

The same reaction in each source database:
- ModelSEED rxn14128 (monodehydroascorbate:acceptor oxidoreductase; R03185): 2 Ascorbate radical + A = 2 Dehydroascorbate + AH2
